Organism: Homo sapiens
Source: UniProt keyword, keyword

Members (8):
- HTR1A, HTR1B, HTR2A, HTR2B, HTR2C, OPRK1, OPRL1, USP46

Category: Behavior